SAT1 (Homo sapiens): relations recorded in PhosphoSitePlus

SAT1 has its phosphorylation controlled by CSNK2A1 [PMID 8954982, 24719451].